One subsystem of Published model iCB925, a genome-scale metabolic model of an organism that the file does not name: 7 reactions and 19 genes.
The model file names no subsystems; reactions are grouped by the subsystem or pathway that their identifiers have in BiGG, VMH, KEGG or MetaCyc, so a group may be only a fragment of its pathway.

1. Alanine racemase, EC 5.1.1.1
   ala-L ⇌ ala-D  (cytoplasm)
   Genes: Cbei_2758 or Cbei_4113 or Cbei_0863 or Cbei_0731 or Cbei_0234 or Cbei_2457 or Cbei_0047 or Cbei_4422 or Cbei_1831 or Cbei_4148

2. ALAALA
   2 ala-D + atp → adp + alaala + h + pi  (cytoplasm)
   Genes: Cbei_0581

3. L-asparaginase, EC 3.5.1.1, 3.5.1.38, 3.5.5.4
   asn-L + h2o → asp-L + nh4  (cytoplasm)
   Genes: Cbei_2395

4. Asparagine synthase (glutamine-hydrolysing), EC 6.3.5.4
   asp-L + atp + gln-L + h2o → amp + asn-L + glu-L + h + ppi  (cytoplasm)
   Genes: Cbei_1034

5. Aspartate transaminase, EC 2.6.1.1
   akg + asp-L ⇌ glu-L + oaa  (cytoplasm)
   Genes: Cbei_4316 or Cbei_4794

6. Aspartate racemase, EC 5.1.1.13
   asp-L → asp-D  (cytoplasm)
   Genes: Cbei_0251 or Cbei_3176

7. L-aspartase, EC 4.3.1.1
   asp-L → fum + nh4  (cytoplasm)
   Genes: Cbei_3220 or Cbei_3244

Genes: Cbei_0581, Cbei_2758, Cbei_4113, Cbei_0863, Cbei_0731, Cbei_0234, Cbei_2457, Cbei_0047, Cbei_4422, Cbei_1831, Cbei_4148, Cbei_2395, Cbei_1034, Cbei_0251, Cbei_3176, Cbei_3220, Cbei_3244, Cbei_4316, Cbei_4794

Subsystem: Alanine and Aspartate Metabolism